Organism: Homo sapiens

Regulation collected from pathway and interaction resources:
1. Binding partners, no direction known: KCTD17 [HPRD, SPIKE; PMID 16189514]

Intercellular roles and location: intracellular

Target: LRRC18
Identifier: Q8N456
Protein name: Leucine-rich repeat-containing protein 18